A lipid-related gene of Macaca mulatta (LIPID MAPS Proteome Database).

Domains: Perilipin

The entry described above is PLIN2, perilipin 2 (Macaca mulatta).